A drug

Properties:
- Formula: C23H33NO8
- Exact mass: 451.2206
- Mol weight: 451.51

Efficacy:
- Antibacterial

Class:
- Antibacterial
- DG01710  beta-Lactam antibiotic

Name of this drug: Sanfetrinem cilexetil (USAN)
KEGG drug D05797

Classification:
- Drug groups > Antibacterial > DG01710  beta-Lactam antibiotic > DG01812  Sanfetrinem

Comment:
- beta-Lactam, tricyclic; trinem
- Chemical structure group: DG01812

Cross-references:
- CAS: 141646-08-4
- PubChem: 47207458
- LigandBox: D05797
